Relations of Homo sapiens ASAP1 in Comparative Toxicogenomics Database, through Pathway Commons
This database curates links between chemicals and genes. Its gene-to-gene pairs are inferred by rule, often only because both genes are linked to the same chemical, so the cited papers may not show a direct effect.

ASAP1 has its expression controlled by NOG [PMID 27188386]; TGFB1 [PMID 30165855].
ASAP1 has its state changed by AQP7 [PMID 11972053, 32406909]; AQP9 [PMID 11972053, 19341753, 32406909]; AS3MT [PMID 28537708, 32406909]; CTSL [PMID 23968587, 32406909]; GSTO1 [PMID 16930657, 32406909]; PNP [PMID 12928150, 19248796, 32406909]; SLCO1B1 [PMID 16479312, 32406909].
ASAP1 is affected by (-)-epigallocatechin 3-gallate [PMID 22079256]; 17beta-estradiol [PMID 19167446, 20106945, 30165855]; 2,2',4,4'-Tetrabromodiphenyl ether [PMID 31675489]; 2,3,7,8-tetrachlorodibenzodioxine [PMID 22298810]; 2,4,6-tribromophenol [PMID 31675489]; 2,4-dibromophenyl 2,4,6-tribromophenyl ether [PMID 31675489]; 3,3',5,5'-tetrabromobisphenol A [PMID 31675489]; Aflatoxin B2 alpha [PMID 30157460]; Arsenic [PMID 25304211, 32525701]; CGP 52608 [PMID 28238834]; Delta(9)-tetrahydrocannabinol [PMID 29691375]; Enterolactone [PMID 19167446]; FR900359 [PMID 37730182]; MeIQx [PMID 20816883]; Resveratrol [PMID 19167446]; Zinc deficiency [PMID 18593933]; acrolein [PMID 32845096]; aflatoxin B1 [PMID 27153756]; all-trans-retinoic acid [PMID 20488242, 33167477]; aristolochic acid A [PMID 33212167]; arsenite(3-) [PMID 32406909]; bazedoxifene [PMID 19914376]; benzo[a]pyrene [PMID 20064835, 20106945, 21632981]; benzo[a]pyrene diol epoxide I [PMID 19150397]; beta-naphthoflavone [PMID 32858204].
ASAP1 is affected by bisphenol A [PMID 31601247, 31629898, 31675489, 34947998, 36232920]; bisphenol F [PMID 34186270]; bortezomib [PMID 20977926]; cadmium atom [PMID 35301059]; caffeine [PMID 35688186]; carbamazepine [PMID 24752500]; cobalt dichloride [PMID 19320972]; copper(II) sulfate [PMID 19549813]; coumestrol [PMID 19167446]; cyclosporin A [PMID 20106945, 25562108, 27989131]; decabromodiphenyl ether [PMID 31675489]; diclofenac [PMID 24752500]; dicrotophos [PMID 28302478]; dorsomorphin [PMID 27188386]; doxorubicin [PMID 16404146, 29803840]; ethyl methanesulfonate [PMID 23649840]; formaldehyde [PMID 23649840]; fulvestrant [PMID 31601247]; hydroquinone O-beta-D-glucopyranoside [PMID 17103032]; leflunomide [PMID 28988120]; levonorgestrel [PMID 19074003]; methyl methanesulfonate [PMID 23649840]; naphthoquinone [PMID 23811387]; nickel atom [PMID 24768652, 25583101]; ozone [PMID 32845096].
ASAP1 is affected by phenol red [PMID 31629898]; potassium chromate [PMID 22079256]; sodium arsenite [PMID 29301061]; testosterone undecanoate [PMID 19074003]; theophylline [PMID 18951874]; trichostatin A [PMID 24935251, 26272509, 27188386]; valproic acid [PMID 24935251, 29154799]; vorinostat [PMID 27188386].
ASAP1 is in a complex with G3BP1; RORA.